Possible Homo sapiens genes, matched automatically to the figure's text: TLR3, TRAF6, TNF, IRF3, TLR8, TLR7, BTK, IRAK2, IRAK1, MB, TLR9, TBK1, TRAF3, MAVS, IRF7, CGAS, KL

Caption: Anti-viral pattern recognition signalling pathways. Shown in this figure are the various signalling pathways used to respond to viral infection from DNA, RNA and retroviruses. Each of the major forms of nucleic acids that act as PAMPs from such viruses are illustrated along with the PRRs they bind to including TLRs, RLRs and DNA sensors such as cGAS. Each pathway activates specific kinases via their own adaptor molecules, and this ultimately leads to the activation of transcription factors that translocate to the nucleus and help initiate the transcription of cytokines such TNFα and IL6 or type I interferons, e.g., IFNβ, which then get released from the cell.
Paper: Anti-Viral Pattern Recognition Receptors as Therapeutic Targets. Conor Hennessy, et al. Cells. 2021 Sep;10(9):2258. PMC8466445, F1
Pathway figure: Anti-Viral Pattern Recognition Receptors as Therapeutic Targets
